Curated chemical-gene interactions, Comparative Toxicogenomics Database
Organism: Homo sapiens

The compound results in decreased phosphorylation of protein:
- MTOR, RPS6KB1 (PMID 33124469)

The compound results in increased expression of protein:
- SQSTM1 (PMID 33124469)

Interactions in context:
- aloxistatin promotes the reaction [the compound results in increased lipidation of MAP1LC3B protein] (PMID 33124469)
- the compound inhibits the reaction [SLC6A2 protein promotes the reaction [Dopamine results in increased activity of TAAR1 protein]] (PMID 17234900)
- the compound inhibits the reaction [SLC6A2 protein promotes the reaction [Methamphetamine results in increased activity of TAAR1 protein]] (PMID 17234900)
- the compound inhibits the reaction [SLC6A2 protein promotes the reaction [Octopamine results in increased activity of TAAR1 protein]] (PMID 17234900)
- the compound inhibits the reaction [SLC6A2 protein promotes the reaction [tryptamine results in increased activity of TAAR1 protein]] (PMID 17234900)
- the compound inhibits the reaction [SLC6A2 protein promotes the reaction [Tyramine results in increased activity of TAAR1 protein]] (PMID 17234900)
- the compound inhibits the reaction [SLC6A3 protein promotes the reaction [Dopamine results in increased activity of TAAR1 protein]] (PMID 17234900)
- the compound inhibits the reaction [SLC6A3 protein promotes the reaction [Methamphetamine results in increased activity of TAAR1 protein]] (PMID 17234900)
- the compound inhibits the reaction [SLC6A3 protein promotes the reaction [Octopamine results in increased activity of TAAR1 protein]] (PMID 17234900)
- the compound inhibits the reaction [SLC6A3 protein promotes the reaction [tryptamine results in increased activity of TAAR1 protein]] (PMID 17234900)
- the compound inhibits the reaction [SLC6A3 protein promotes the reaction [Tyramine results in increased activity of TAAR1 protein]] (PMID 17234900)
- the compound inhibits the reaction [SLC6A4 protein promotes the reaction [Dopamine results in increased activity of TAAR1 protein]] (PMID 17234900)
- the compound inhibits the reaction [SLC6A4 protein promotes the reaction [Methamphetamine results in increased activity of TAAR1 protein]] (PMID 17234900)
- the compound inhibits the reaction [SLC6A4 protein promotes the reaction [Octopamine results in increased activity of TAAR1 protein]] (PMID 17234900)
- the compound inhibits the reaction [SLC6A4 protein promotes the reaction [tryptamine results in increased activity of TAAR1 protein]] (PMID 17234900)
- the compound inhibits the reaction [SLC6A4 protein promotes the reaction [Tyramine results in increased activity of TAAR1 protein]] (PMID 17234900)
- aloxistatin promotes the reaction [the compound results in increased expression of SQSTM1 protein] (PMID 33124469)

Effects on cell and tissue processes:
- [the compound results in increased autophagy] which results in increased autolysosome, in Human Umbilical Vein Endothelial Cells (PMID 33124469)
- the compound results in increased autophagy, in Human Umbilical Vein Endothelial Cells (PMID 33124469)

Compound: indatraline (MeSH C418119)
